One subsystem of iECW_1372, a genome-scale metabolic model of Escherichia coli W: 326 reactions and 242 genes (part 2 of 2).

- Fructoselysine [periplasm] + H+ [periplasm] -> Fructoselysine [cytosol] + H+ [cytosol]. Fructoselysine transport via proton symport (periplasm), encoded by frlA.
- H+ [periplasm] + Lipoate [periplasm] -> H+ [cytosol] + Lipoate [cytosol]. Lipoate transport via proton symport (periplasm), no gene assigned.
- D-Fructuronate [periplasm] + H+ [periplasm] <-> D-Fructuronate [cytosol] + H+ [cytosol]. D-fructuronate transport via proton symport, reversible (periplasm), encoded by gntP.
- H+ [periplasm] + L-Lactate [periplasm] <-> H+ [cytosol] + L-Lactate [cytosol]. L-lactate reversible transport via proton symport (periplasm), encoded by lldP or entD.
- D-Fructose [periplasm] + Phosphoenolpyruvate [cytosol] -> D-Fructose 6-phosphate [cytosol] + Pyruvate [cytosol]. Fructose transport via PEP:Pyr PTS (f6p generating) (periplasm), encoded by manX and manY and manZ and ptsH and ptsI.
- L-alanine-D-glutamate [periplasm] + H+ [periplasm] -> L-alanine-D-glutamate [cytosol] + H+ [cytosol]. L-alanyl-D-glutamate transport in via proton symport (periplasm), encoded by tppB or dtpB or yjdL or ybgH.
- L-alanine-L-glutamate [periplasm] + H+ [periplasm] -> L-alanine-L-glutamate [cytosol] + H+ [cytosol]. L-alanyl-L-glutamate transport in via proton symport (periplasm), encoded by tppB or dtpB or yjdL or ybgH.
- Methanol [periplasm] <-> Methanol [cytosol]. Methanol reversible transport via diffusion (periplasm), spontaneous (no gene).
- ATP [cytosol] + H2O [cytosol] + D-Methionine [periplasm] -> ADP [cytosol] + H+ [cytosol] + D-Methionine [cytosol] + Phosphate [cytosol]. D-methionine transport via ABC system (periplasm), encoded by metI and metN and metQ.
- D-Mannitol [periplasm] + Phosphoenolpyruvate [cytosol] -> D-Mannitol 1-phosphate [cytosol] + Pyruvate [cytosol]. Mannitol transport via PEP:Pyr PTS (periplasm), encoded by mtlA and ptsH and ptsI.
- ATP [cytosol] + H2O [cytosol] + L-Methionine Sulfoxide [periplasm] -> ADP [cytosol] + H+ [cytosol] + L-Methionine Sulfoxide [cytosol] + Phosphate [cytosol]. L-methionine S-oxide transport via ABC system (periplasm), no gene assigned.
- ATP [cytosol] + H2O [cytosol] + L-methionine-R-sulfoxide [periplasm] -> ADP [cytosol] + H+ [cytosol] + L-methionine-R-sulfoxide [cytosol] + Phosphate [cytosol]. L-methionine R-oxide transport via ABC system (periplasm), no gene assigned.
- ATP [cytosol] + H2O [cytosol] + L-Methionine [periplasm] -> ADP [cytosol] + H+ [cytosol] + L-Methionine [cytosol] + Phosphate [cytosol]. L-methionine transport via ABC system (periplasm), encoded by metI and metN and metQ.
- H+ [periplasm] + Manganese [periplasm] -> H+ [cytosol] + Manganese [cytosol]. Manganese (Mn+2) transport in via proton symport (periplasm), encoded by mntH.
- ATP [cytosol] + H2O [cytosol] + Methanesulfonate [periplasm] -> ADP [cytosol] + H+ [cytosol] + Methanesulfonate [cytosol] + Phosphate [cytosol]. Methanesulfonate transport via ABC system (periplasm), encoded by ssuA and ssuB and ssuC.
- Nicotinate [periplasm] -> Nicotinate [cytosol]. Nicotinic acid uptake (periplasm), no gene assigned.
- H+ [periplasm] + L-Lyxose [periplasm] -> H+ [cytosol] + L-Lyxose [cytosol]. L-Lyxose transport via proton symport (periplasm), encoded by rhaT.
- 2 H+ [periplasm] + D-Malate [periplasm] -> 2 H+ [cytosol] + D-Malate [cytosol]. D-Malate transport via proton symport (2 H) (periplasm), encoded by dctA.
- ATP [cytosol] + H2O [cytosol] + Maltohexaose [periplasm] -> ADP [cytosol] + H+ [cytosol] + Maltohexaose [cytosol] + Phosphate [cytosol]. Maltohexaose transport via ABC system (periplasm), encoded by malE and malF and malG and malK.
- NMN [periplasm] -> NMN [cytosol]. NMN permease (periplasm), encoded by pnuC.
- H2O [cytosol] + NMN [periplasm] -> H+ [cytosol] + Nicotinamide [cytosol] + Alpha-D-Ribose 5-phosphate [cytosol]. NMN transport via NMN glycohydrolase (periplasm) (EC 3.2.2.14), no gene assigned.
- ATP [cytosol] + H2O [cytosol] + Maltopentaose [periplasm] -> ADP [cytosol] + H+ [cytosol] + Maltopentaose [cytosol] + Phosphate [cytosol]. Maltopentaose transport via ABC system (periplasm), encoded by malE and malF and malG and malK.
- ATP [cytosol] + H2O [cytosol] + Maltotriose [periplasm] -> ADP [cytosol] + H+ [cytosol] + Maltotriose [cytosol] + Phosphate [cytosol]. Maltotriose transport via ABC system (periplasm) (EC 3.6.3), encoded by malE and malF and malG and malK.
- ATP [cytosol] + H2O [cytosol] + Maltotetraose [periplasm] -> ADP [cytosol] + H+ [cytosol] + Maltotetraose [cytosol] + Phosphate [cytosol]. Maltotetraose transport via ABC system (periplasm) (EC 3.6.3), encoded by malE and malF and malG and malK.
- ATP [cytosol] + H2O [cytosol] + Maltose [periplasm] -> ADP [cytosol] + H+ [cytosol] + Maltose [cytosol] + Phosphate [cytosol]. Maltose transport via ABC system (periplasm) (EC 3.6.3.19), encoded by malE and malF and malG and malK.
- Maltose [periplasm] + Phosphoenolpyruvate [cytosol] -> Maltose 6'-phosphate [cytosol] + Pyruvate [cytosol]. Maltose transport via PEP:Pyr PTS (periplasm), encoded by crr and malX and ptsH and ptsI.
- 2 H+ [periplasm] + Orotate [periplasm] -> 2 H+ [cytosol] + Orotate [cytosol]. Orotate transport via proton symport (2 H) (periplasm), encoded by dctA.
- ATP [cytosol] + H2O [cytosol] + Phosphatidylethanolamine (didodecanoyl, n-C12:0) [cytosol] -> ADP [cytosol] + H+ [cytosol] + Phosphatidylethanolamine (didodecanoyl, n-C12:0) [periplasm] + Phosphate [cytosol]. Phosphatidylethanolamine transport via ABC system (n-C12:0, periplasm), encoded by msbA.
- ATP [cytosol] + H2O [cytosol] + Phosphatidylethanolamine (ditetradecanoyl, n-C14:0) [cytosol] -> ADP [cytosol] + H+ [cytosol] + Phosphatidylethanolamine (ditetradecanoyl, n-C14:0) [periplasm] + Phosphate [cytosol]. Phosphatidylethanolamine transport via ABC system (n-C14:0, periplasm), encoded by msbA.
- ATP [cytosol] + H2O [cytosol] + Phosphatidylethanolamine (ditetradec-7-enoyl, n-C14:1) [cytosol] -> ADP [cytosol] + H+ [cytosol] + Phosphatidylethanolamine (ditetradec-7-enoyl, n-C14:1) [periplasm] + Phosphate [cytosol]. Phosphatidylethanolamine transport via ABC system (n-C14:1, periplasm), encoded by msbA.
- D-Mannose 6-phosphate [periplasm] + 2 Phosphate [cytosol] -> D-Mannose 6-phosphate [cytosol] + 2 Phosphate [periplasm]. Mannose-6-phosphate transport via phosphate antiport (periplasm), encoded by uhpT.
- ATP [cytosol] + H2O [cytosol] + 1,2-didodecanoyl-sn-glycerol 3-phosphate [cytosol] -> ADP [cytosol] + H+ [cytosol] + 1,2-didodecanoyl-sn-glycerol 3-phosphate [periplasm] + Phosphate [cytosol]. Phosphatidate transport via ABC system (n-C12:0, periplasm), encoded by msbA.
- ATP [cytosol] + H2O [cytosol] + Phosphatidylethanolamine (dihexadecanoyl, n-C16:0) [cytosol] -> ADP [cytosol] + H+ [cytosol] + Phosphatidylethanolamine (dihexadecanoyl, n-C16:0) [periplasm] + Phosphate [cytosol]. Phosphatidylethanolamine transport via ABC system (n-C16:0, periplasm), encoded by msbA.
- ATP [cytosol] + H2O [cytosol] + Phosphatidylethanolamine (dihexadec-9enoyl, n-C16:1) [cytosol] -> ADP [cytosol] + H+ [cytosol] + Phosphatidylethanolamine (dihexadec-9enoyl, n-C16:1) [periplasm] + Phosphate [cytosol]. Phosphatidylethanolamine transport via ABC system (n-C16:1, periplasm), encoded by msbA.
- ATP [cytosol] + H2O [cytosol] + Phosphatidylethanolamine (dioctadecanoyl, n-C18:0) [cytosol] -> ADP [cytosol] + H+ [cytosol] + Phosphatidylethanolamine (dioctadecanoyl, n-C18:0) [periplasm] + Phosphate [cytosol]. Phosphatidylethanolamine transport via ABC system (n-C18:0, periplasm), encoded by msbA.
- ATP [cytosol] + H2O [cytosol] + Phosphatidylethanolamine (dioctadec-11-enoyl, n-C18:1) [cytosol] -> ADP [cytosol] + H+ [cytosol] + Phosphatidylethanolamine (dioctadec-11-enoyl, n-C18:1) [periplasm] + Phosphate [cytosol]. Phosphatidylethanolamine transport via ABC system (n-C18:1, periplasm), encoded by msbA.
- ATP [cytosol] + H2O [cytosol] + 1,2-ditetradecanoyl-sn-glycerol 3-phosphate [cytosol] -> ADP [cytosol] + H+ [cytosol] + 1,2-ditetradecanoyl-sn-glycerol 3-phosphate [periplasm] + Phosphate [cytosol]. Phosphatidate transport via ABC system (n-C14:0, periplasm), encoded by msbA.
- ATP [cytosol] + H2O [cytosol] + 1,2-ditetradec-7-enoyl-sn-glycerol 3-phosphate [cytosol] -> ADP [cytosol] + H+ [cytosol] + 1,2-ditetradec-7-enoyl-sn-glycerol 3-phosphate [periplasm] + Phosphate [cytosol]. Phosphatidate transport via ABC system (n-C14:1, periplasm), encoded by msbA.
- ATP [cytosol] + H2O [cytosol] + 1,2-dihexadecanoyl-sn-glycerol 3-phosphate [cytosol] -> ADP [cytosol] + H+ [cytosol] + 1,2-dihexadecanoyl-sn-glycerol 3-phosphate [periplasm] + Phosphate [cytosol]. Phosphatidate transport via ABC system (n-C16:0, periplasm), encoded by msbA.
- ATP [cytosol] + H2O [cytosol] + 1,2-dihexadec-9-enoyl-sn-glycerol 3-phosphate [cytosol] -> ADP [cytosol] + H+ [cytosol] + 1,2-dihexadec-9-enoyl-sn-glycerol 3-phosphate [periplasm] + Phosphate [cytosol]. Phosphatidate transport via ABC system (n-C16:1, periplasm), encoded by msbA.
- ATP [cytosol] + H2O [cytosol] + 1,2-dioctadecanoyl-sn-glycerol 3-phosphate [cytosol] -> ADP [cytosol] + H+ [cytosol] + 1,2-dioctadecanoyl-sn-glycerol 3-phosphate [periplasm] + Phosphate [cytosol]. Phosphatidate transport via ABC system (n-C18:0, periplasm), encoded by msbA.
- ATP [cytosol] + H2O [cytosol] + 1,2-dioctadec-11-enoyl-sn-glycerol 3-phosphate [cytosol] -> ADP [cytosol] + H+ [cytosol] + 1,2-dioctadec-11-enoyl-sn-glycerol 3-phosphate [periplasm] + Phosphate [cytosol]. Phosphatidate transport via ABC system (n-C18:1, periplasm), encoded by msbA.
- H+ [periplasm] + Phenylacetaldehyde [periplasm] <-> H+ [cytosol] + Phenylacetaldehyde [cytosol]. Phenylacetaldehyde reversible transport via proton symport (periplasm), no gene assigned.
- 2(alpha-D-Mannosyl)-D-glycerate [periplasm] + Phosphoenolpyruvate [cytosol] -> 2(alpha-D-Mannosyl-6-phosphate)-D-glycerate [cytosol] + Pyruvate [cytosol]. 2-O-alpha-mannosyl-D-glycerate transport via PEP:Pyr PTS (periplasm), encoded by mngA and ptsH and ptsI.
- ATP [cytosol] + H2O [cytosol] + Phosphatidylglycerol (didodecanoyl, n-C12:0) [cytosol] -> ADP [cytosol] + H+ [cytosol] + Phosphatidylglycerol (didodecanoyl, n-C12:0) [periplasm] + Phosphate [cytosol]. Phosphatidylglycerol transport via ABC system (n-C12:0, periplasm), encoded by msbA.
- ATP [cytosol] + H2O [cytosol] + Phosphatidylglycerophosphate (didodecanoyl, n-C12:0) [cytosol] -> ADP [cytosol] + H+ [cytosol] + Phosphatidylglycerophosphate (didodecanoyl, n-C12:0) [periplasm] + Phosphate [cytosol]. Phosphatidylglycerophosphate transport via ABC system (n-C12:0, periplasm), encoded by msbA.
- ATP [cytosol] + H2O [cytosol] + Phosphatidylglycerol (ditetradecanoyl, n-C14:0) [cytosol] -> ADP [cytosol] + H+ [cytosol] + Phosphatidylglycerol (ditetradecanoyl, n-C14:0) [periplasm] + Phosphate [cytosol]. Phosphatidylglycerol transport via ABC system (n-C14:0, periplasm), encoded by msbA.
- ATP [cytosol] + H2O [cytosol] + Phosphatidylglycerol (ditetradec-7-enoyl, n-C14:1) [cytosol] -> ADP [cytosol] + H+ [cytosol] + Phosphatidylglycerol (ditetradec-7-enoyl, n-C14:1) [periplasm] + Phosphate [cytosol]. Phosphatidylglycerol transport via ABC system (n-C14:1, periplasm), encoded by msbA.
- ATP [cytosol] + H2O [cytosol] + Phosphatidylglycerophosphate (ditetradecanoyl, n-C14:0) [cytosol] -> ADP [cytosol] + H+ [cytosol] + Phosphatidylglycerophosphate (ditetradecanoyl, n-C14:0) [periplasm] + Phosphate [cytosol]. Phosphatidylglycerophosphate transport via ABC system (n-C14:0, periplasm), encoded by msbA.
- D-Mannose [periplasm] + Phosphoenolpyruvate [cytosol] -> D-Mannose 6-phosphate [cytosol] + Pyruvate [cytosol]. D-mannose transport via PEP:Pyr PTS (periplasm), encoded by manX and manY and manZ and ptsH and ptsI.
- ATP [cytosol] + H2O [cytosol] + Phosphatidylglycerophosphate (ditetradec-7-enoyl, n-C14:1) [cytosol] -> ADP [cytosol] + H+ [cytosol] + Phosphatidylglycerophosphate (ditetradec-7-enoyl, n-C14:1) [periplasm] + Phosphate [cytosol]. Phosphatidylglycerophosphate transport via ABC system (n-C14:1, periplasm), encoded by msbA.
- ATP [cytosol] + H2O [cytosol] + Phosphatidylglycerophosphate (dihexadecanoyl, n-C16:0) [cytosol] -> ADP [cytosol] + H+ [cytosol] + Phosphatidylglycerophosphate (dihexadecanoyl, n-C16:0) [periplasm] + Phosphate [cytosol]. Phosphatidylglycerophosphate transport via ABC system (n-C16:0, periplasm), encoded by msbA.
- ATP [cytosol] + H2O [cytosol] + Phosphatidylglycerophosphate (dihexadec-9-enoyl, n-C16:1) [cytosol] -> ADP [cytosol] + H+ [cytosol] + Phosphatidylglycerophosphate (dihexadec-9-enoyl, n-C16:1) [periplasm] + Phosphate [cytosol]. Phosphatidylglycerophosphate transport via ABC system (n-C16:1, periplasm), encoded by msbA.
- ATP [cytosol] + H2O [cytosol] + Phosphatidylglycerophosphate (dioctadecanoyl, n-C18:0) [cytosol] -> ADP [cytosol] + H+ [cytosol] + Phosphatidylglycerophosphate (dioctadecanoyl, n-C18:0) [periplasm] + Phosphate [cytosol]. Phosphatidylglycerophosphate transport via ABC system (n-C18:0, periplasm), encoded by msbA.
- ATP [cytosol] + H2O [cytosol] + Phosphatidylglycerophosphate (dioctadec-11-enoyl, n-C18:1) [cytosol] -> ADP [cytosol] + H+ [cytosol] + Phosphatidylglycerophosphate (dioctadec-11-enoyl, n-C18:1) [periplasm] + Phosphate [cytosol]. Phosphatidylglycerophosphate transport via ABC system (n-C18:1, periplasm), encoded by msbA.
- ATP [cytosol] + H2O [cytosol] + Phosphatidylglycerol (dihexadecanoyl, n-C16:0) [cytosol] -> ADP [cytosol] + H+ [cytosol] + Phosphatidylglycerol (dihexadecanoyl, n-C16:0) [periplasm] + Phosphate [cytosol]. Phosphatidylglycerol transport via ABC system (n-C16:0, periplasm), encoded by msbA.
- ATP [cytosol] + H2O [cytosol] + Phosphatidylglycerol (dihexadec-9-enoyl, n-C16:1) [cytosol] -> ADP [cytosol] + H+ [cytosol] + Phosphatidylglycerol (dihexadec-9-enoyl, n-C16:1) [periplasm] + Phosphate [cytosol]. Phosphatidylglycerol transport via ABC system (n-C16:1, periplasm), encoded by msbA.
- ATP [cytosol] + H2O [cytosol] + Phosphatidylglycerol (dioctadecanoyl, n-C18:0) [cytosol] -> ADP [cytosol] + H+ [cytosol] + Phosphatidylglycerol (dioctadecanoyl, n-C18:0) [periplasm] + Phosphate [cytosol]. Phosphatidylglycerol transport via ABC system (n-C18:0, periplasm), encoded by msbA.
- ATP [cytosol] + H2O [cytosol] + Phosphatidylglycerol (dioctadec-11-enoyl, n-C18:1) [cytosol] -> ADP [cytosol] + H+ [cytosol] + Phosphatidylglycerol (dioctadec-11-enoyl, n-C18:1) [periplasm] + Phosphate [cytosol]. Phosphatidylglycerol transport via ABC system (n-C18:1, periplasm), encoded by msbA.
- H+ [periplasm] + L-Phenylalanine [periplasm] <-> H+ [cytosol] + L-Phenylalanine [cytosol]. L-phenylalanine reversible transport via proton symport (periplasm), encoded by yddG or aroP or pheP.
- Sodium [periplasm] + (R)-Pantothenate [periplasm] -> Sodium [cytosol] + (R)-Pantothenate [cytosol]. Pantothenate sodium symporter (periplasm), encoded by panF.
- Propanal [cytosol] <-> Propanal [periplasm]. Propanal transport via channel (periplasm), no gene assigned.
- Sodium [periplasm] + Propionate (n-C3:0) [periplasm] -> Sodium [cytosol] + Propionate (n-C3:0) [cytosol]. Na+/Propionate symporter (periplasm), encoded by putP.
- ATP [cytosol] + H2O [cytosol] + L-Prolinylglycine [periplasm] -> ADP [cytosol] + H+ [cytosol] + Phosphate [cytosol] + L-Prolinylglycine [cytosol]. L-Prolinylglycine (Pro-Gly) transport via ABC system (periplasm), encoded by dppA and dppB and dppC and dppD and dppF.
- Pyridoxal [periplasm] -> Pyridoxal [cytosol]. Pyridoxal import, no gene assigned.
- H+ [periplasm] + Phenylpropanoate [periplasm] <-> H+ [cytosol] + Phenylpropanoate [cytosol]. 3-phenylpropionate transport via proton symport, reversible (periplasm), encoded by hcaT.
- ATP [cytosol] + H2O [cytosol] + L-Proline [periplasm] -> ADP [cytosol] + H+ [cytosol] + Phosphate [cytosol] + L-Proline [cytosol]. L-proline transport via ABC system (periplasm), encoded by proV and proW and proX.
- H+ [periplasm] + L-Proline [periplasm] <-> H+ [cytosol] + L-Proline [cytosol]. L-proline reversible transport via proton symport (periplasm), encoded by proP.
- Quinate [periplasm] <-> Quinate [cytosol]. Quinate transport (periplasm), no gene assigned.
- Sodium [periplasm] + L-Proline [periplasm] -> Sodium [cytosol] + L-Proline [cytosol]. Na+/Proline-L symporter (periplasm), encoded by putP.
- ATP [cytosol] + H2O [cytosol] + D-Ribose [periplasm] -> ADP [cytosol] + H+ [cytosol] + Phosphate [cytosol] + D-Ribose [cytosol]. D-ribose transport via ABC system (periplasm) (EC 3.6.3.17), encoded by (yjfF and ytfQ and ytfR and ytfT) or (rbsA and rbsB and rbsC and rbsD).
- H+ [periplasm] + Psicoselysine [periplasm] -> H+ [cytosol] + Psicoselysine [cytosol]. Psicoselysine transport via proton symport (periplasm), encoded by frlA.
- H+ [periplasm] + L-Rhamnose [periplasm] -> H+ [cytosol] + L-Rhamnose [cytosol]. L-rhamnose transport via proton symport (periplasm), encoded by rhaT.
- Phosphoenolpyruvate [cytosol] + D-Sorbitol [periplasm] -> Pyruvate [cytosol] + D-Sorbitol 6-phosphate [cytosol]. D-sorbitol transport via PEP:Pyr PTS (periplasm), encoded by ptsH and ptsI and srlA and srlB and srlE.
- H+ [periplasm] + Shikimate [periplasm] -> H+ [cytosol] + Shikimate [cytosol]. Shikimate transport in via proton symport (periplasm), encoded by shiA.
- H+ [periplasm] + L-Serine [periplasm] <-> H+ [cytosol] + L-Serine [cytosol]. L-serine reversible transport via proton symport (periplasm), encoded by sdaC or tdcC.
- Sodium [periplasm] + L-Serine [periplasm] -> Sodium [cytosol] + L-Serine [cytosol]. L-serine via sodium symport (periplasm), encoded by sstT.
- 3 H+ [periplasm] + D-tartrate [periplasm] -> 3 H+ [cytosol] + D-tartrate [cytosol]. D-tartrate transport via proton symport (3 H) (periplasm), encoded by dcuB.
- ATP [cytosol] + H2O [cytosol] + Taurine [periplasm] -> ADP [cytosol] + H+ [cytosol] + Phosphate [cytosol] + Taurine [cytosol]. Taurine transport via ABC system (periplasm) (EC 3.6.3.36), encoded by tauA and tauB and tauC.
- Protein disulfide isomerase II (oxidized) [periplasm] + Fused thiol:disulfide interchange protein (reduced) [cytosol] -> Protein disulfide isomerase II (reduced) [periplasm] + Fused thiol:disulfide interchange protein (oxidized) [cytosol]. Thiol:disulfide reductase (DsbC), encoded by dsbC and dipZ.
- Fused thiol:disulfide interchange protein (reduced) [cytosol] + Periplasmic disulfide isomerase/thiol-disulphide oxidase (oxidized) [periplasm] -> Fused thiol:disulfide interchange protein (oxidized) [cytosol] + Periplasmic disulfide isomerase/thiol-disulphide oxidase (reduced) [periplasm]. Thiol:disulfide reductase (DsbG), encoded by dipZ and dsbG.
- Phosphoenolpyruvate [cytosol] + Sucrose [periplasm] -> Pyruvate [cytosol] + Sucrose 6-phosphate [cytosol]. Sucrose transport via PEP:Pyr  (periplasm), encoded by crr and murP and ptsH and ptsI.
- ATP [cytosol] + H2O [cytosol] + Sulfoacetate [periplasm] -> ADP [cytosol] + H+ [cytosol] + Phosphate [cytosol] + Sulfoacetate [cytosol]. Sulfoacetate transport via ABC system (periplasm), encoded by ssuA and ssuB and ssuC.
- H+ [periplasm] + Thymidine [periplasm] -> H+ [cytosol] + Thymidine [cytosol]. Thymidine transport in via proton symport (periplasm), encoded by nupC or nupG.
- ATP [cytosol] + H2O [cytosol] + Thiamin [periplasm] -> ADP [cytosol] + H+ [cytosol] + Phosphate [cytosol] + Thiamin [cytosol]. Thiamine transport via ABC system (periplasm), encoded by tbpA and thiP and thiQ.
- H+ [periplasm] + Thymine [cytosol] -> H+ [cytosol] + Thymine [periplasm]. Thymine transport out via proton antiport (periplasm), no gene assigned.
- Phosphoenolpyruvate [cytosol] + Trehalose [periplasm] -> Pyruvate [cytosol] + Alpha,alpha'-Trehalose 6-phosphate [cytosol]. Trehalose transport via PEP:Pyr PTS (periplasm) (EC 2.7.1.69), encoded by crr and ptsH and ptsI and treB.
- H+ [periplasm] + L-Tryptophan [periplasm] <-> H+ [cytosol] + L-Tryptophan [cytosol]. L-tryptophan reversible transport via proton symport (periplasm), encoded by mtr or tnaB or yddG or aroP.
- H+ [periplasm] + L-Tyrosine [periplasm] <-> H+ [cytosol] + L-Tyrosine [cytosol]. L-tyrosine reversible transport via proton symport (periplasm), encoded by yddG or tyrP or aroP or pheP.
- ATP [cytosol] + H2O [cytosol] + Putrescine [periplasm] -> ADP [cytosol] + H+ [cytosol] + Phosphate [cytosol] + Putrescine [cytosol]. Putrescine transport via ABC system (periplasm) (EC 3.6.3.31), encoded by (potF and potG and potH and potI) or (potA and potB and potC and potD) or (ydcS and ydcT and ydcU and ydcV).
- Ornithine [cytosol] + Putrescine [periplasm] <-> Ornithine [periplasm] + Putrescine [cytosol]. Putrescine/ornithine antiporter (periplasm), encoded by potE.
- L-Arginine [periplasm] + Ornithine [cytosol] <-> L-Arginine [cytosol] + Ornithine [periplasm]. Arginine/ornithine antiporter (periplasm), encoded by ydgI.
- Agmatine [cytosol] + L-Arginine [periplasm] <-> Agmatine [periplasm] + L-Arginine [cytosol]. Arginine/agmatine antiport (periplasm), encoded by adiC.
- L-Arginine [cytosol] + H+ [periplasm] -> L-Arginine [periplasm] + H+ [cytosol]. L-arginine transport out via proton antiport (cytoplasm to periplasm), encoded by argO.
- L-Arginine [periplasm] + ATP [cytosol] + H2O [cytosol] -> ADP [cytosol] + L-Arginine [cytosol] + H+ [cytosol] + Phosphate [cytosol]. L-arginine transport via ABC system (periplasm) (EC 3.6.3.21), encoded by (argT and hisM and hisP and hisQ) or (artI and artJ and artM and artP and artQ).
- ATP [cytosol] + H2O [cytosol] + Ornithine [periplasm] -> ADP [cytosol] + H+ [cytosol] + Ornithine [cytosol] + Phosphate [cytosol]. Ornithine transport via ABC system (periplasm) (EC 3.6.3.21), encoded by argT and hisM and hisP and hisQ.
- H+ [periplasm] + Putrescine [periplasm] -> H+ [cytosol] + Putrescine [cytosol]. Putrescine transport in via proton symport, encoded by puuP or potE.
- H+ [periplasm] + Uracil [periplasm] -> H+ [cytosol] + Uracil [cytosol]. Uracil transport in via proton symport (periplasm), encoded by uraA.
- H+ [periplasm] + Uracil [periplasm] <-> H+ [cytosol] + Uracil [cytosol]. Uracil transport in via proton symport (periplasm), encoded by rutG.
- Urea [periplasm] <-> Urea [cytosol]. Urea transport via facilitate diffusion (periplasm), encoded by glpF.
- H+ [periplasm] + L-Xylulose [periplasm] -> H+ [cytosol] + L-Xylulose [cytosol]. L-xylulose transport in via proton symport (periplasm), encoded by yiaM and yiaN and yiaO.
- H+ [periplasm] + Uridine [periplasm] -> H+ [cytosol] + Uridine [cytosol]. Uridine transport in via proton symport (periplasm), encoded by nupC or nupG.
- ATP [cytosol] + H2O [cytosol] + D-Xylose [periplasm] -> ADP [cytosol] + H+ [cytosol] + Phosphate [cytosol] + D-Xylose [cytosol]. D-xylose transport via ABC system (periplasm), encoded by xylF and xylG and xylH.
- H+ [periplasm] + D-Xylose [periplasm] -> H+ [cytosol] + D-Xylose [cytosol]. D-xylose transport in via proton symport (periplasm), encoded by xylE.
- ATP [cytosol] + H2O [cytosol] + L-Valine [periplasm] -> ADP [cytosol] + H+ [cytosol] + Phosphate [cytosol] + L-Valine [cytosol]. L-valine transport via ABC system (periplasm), encoded by livF and livG and livH and livJ and livM.
- H+ [periplasm] + L-Valine [periplasm] <-> H+ [cytosol] + L-Valine [cytosol]. L-valine reversible transport via proton symport (periplasm), encoded by brnQ or (ygaH and ygaZ).
- H+ [periplasm] + Xanthine [periplasm] -> H+ [cytosol] + Xanthine [cytosol]. Xanthine transport in via proton symport (periplasm), encoded by xanP or ygfO.
- Xanthine [periplasm] <-> Xanthine [cytosol]. Xanthine reversible transport (periplasm), no gene assigned.
- H+ [periplasm] + Hexanoate (n-C6:0) [periplasm] <-> H+ [cytosol] + Hexanoate (n-C6:0) [cytosol]. Hexanoate transport via proton symport, reversible (periplasm), no gene assigned.
- Pyridoxamine [periplasm] -> Pyridoxamine [cytosol]. Pyridoxamine import, no gene assigned.
- Pyridoxine [periplasm] -> Pyridoxine [cytosol]. Pyridoxine import, no gene assigned.
- 4-Hydroxy-L-threonine [periplasm] + H+ [periplasm] <-> 4-Hydroxy-L-threonine [cytosol] + H+ [cytosol]. 4-hydroxy-L-threonine transport, encoded by tdcC.
- 1-deoxy-D-xylulose [periplasm] + H+ [periplasm] -> 1-deoxy-D-xylulose [cytosol] + H+ [cytosol]. 1-deoxy-d-xyluose transport, no gene assigned.
- N-Acetyl-D-galactosamine [periplasm] + Phosphoenolpyruvate [cytosol] -> N Acetyl D galactosamine 6 phosphate [cytosol] + Pyruvate [cytosol]. N-Acetyl-D-galactosamine transport via PEP:Pyr PTS  (periplasm), encoded by agaV and agaW and agaE and agaF and agaA.
- Citrate [cytosol] + H+ [periplasm] -> Citrate [periplasm] + H+ [cytosol]. Citrate transport out via proton antiport (periplasm), no gene assigned.
- Citrate [periplasm] + Succinate [cytosol] -> Citrate [cytosol] + Succinate [periplasm]. Citrate transport via succinate antiport (periplasm), encoded by citT.
- 2 H+ [periplasm] + Succinate [periplasm] -> 2 H+ [cytosol] + Succinate [cytosol]. Succinate transport via proton symport (2 H) (periplasm), encoded by dctA.
- L-Aspartate [periplasm] + Succinate [cytosol] -> L-Aspartate [cytosol] + Succinate [periplasm]. Succinate:aspartate antiporter (periplasm), encoded by dcuA or dcuB or dcuC. Closed in the default model.
- 3 H+ [periplasm] + Succinate [periplasm] -> 3 H+ [cytosol] + Succinate [cytosol]. Succintate transport via proton symport (3 H) (periplasm), encoded by dcuB or dcuA.
- H+ [periplasm] + Succinate [cytosol] -> H+ [cytosol] + Succinate [periplasm]. Succinate transport out via proton antiport (periplasm), no gene assigned.
- Succinate [cytosol] + L-tartrate [periplasm] <-> Succinate [periplasm] + L-tartrate [cytosol]. Tartrate/succinate antiporter (periplasm), encoded by ttdT.
- Fumarate [periplasm] + Succinate [cytosol] -> Fumarate [cytosol] + Succinate [periplasm]. Succinate:fumarate antiporter (periplasm), encoded by dcuB or dcuC or dcuA. Closed in the default model.
- L-Malate [periplasm] + Succinate [cytosol] -> L-Malate [cytosol] + Succinate [periplasm]. Succinate:malate antiporter (periplasm), encoded by dcuA or dcuB or dcuC. Closed in the default model.
- H+ [periplasm] + L-Malate [cytosol] -> H+ [cytosol] + L-Malate [periplasm]. L-malate transport out via proton antiport (periplasm), no gene assigned.
- 2 H+ [periplasm] + L-Malate [periplasm] -> 2 H+ [cytosol] + L-Malate [cytosol]. Malate transport via proton symport (2 H) (periplasm), encoded by dctA.
- 3 H+ [periplasm] + L-Malate [periplasm] -> 3 H+ [cytosol] + L-Malate [cytosol]. Malate transport via proton symport (3 H) (periplasm), encoded by dcuB or dcuA.
- Succinate [cytosol] + D-tartrate [periplasm] -> Succinate [periplasm] + D-tartrate [cytosol]. Succinate:D-tartrate antiporter (periplasm), encoded by dcuB. Closed in the default model.
- 1,5-Diaminopentane [cytosol] + H+ [periplasm] + L-Lysine [periplasm] -> 1,5-Diaminopentane [periplasm] + H+ [cytosol] + L-Lysine [cytosol]. Lysine/Cadaverine antiporter (periplasm), encoded by cadB.
- H+ [periplasm] + L-Lysine [cytosol] -> H+ [cytosol] + L-Lysine [periplasm]. L-lysine transport out via proton antiport (cytoplasm to periplasm), encoded by argO.
- ATP [cytosol] + H2O [cytosol] + L-Lysine [periplasm] -> ADP [cytosol] + H+ [cytosol] + L-Lysine [cytosol] + Phosphate [cytosol]. L-lysine transport via ABC system (periplasm) (EC 3.6.3.21), encoded by argT and hisM and hisP and hisQ.
- H+ [periplasm] + L-Lysine [periplasm] -> H+ [cytosol] + L-Lysine [cytosol]. L-lysine transport in via proton symport (periplasm), encoded by lysP.
- ATP [cytosol] + D-Carnitine [periplasm] + H2O [cytosol] -> ADP [cytosol] + D-Carnitine [cytosol] + H+ [cytosol] + Phosphate [cytosol]. D-carnitine transport via ABC system (periplasm), encoded by proV and proW and proX.
- D-Carnitine [periplasm] + H+ [periplasm] <-> D-Carnitine [cytosol] + H+ [cytosol]. D-carnitine outward transport (H+ antiport), encoded by proP.
- D-Carnitine [cytosol] + L-Carnitine [periplasm] -> D-Carnitine [periplasm] + L-Carnitine [cytosol]. L-carnitine/D-carnitine antiporter (periplasm), encoded by caiT.
- ATP [cytosol] + L-Cysteine [cytosol] + H2O [cytosol] -> ADP [cytosol] + L-Cysteine [periplasm] + H+ [cytosol] + Phosphate [cytosol]. L-cysteine export via ABC system (cytoplasm to periplasm) (EC 3.6.3.21), encoded by cydC and cydD.
- ATP [cytosol] + L-Cysteine [periplasm] + H2O [cytosol] -> ADP [cytosol] + L-Cysteine [cytosol] + H+ [cytosol] + Phosphate [cytosol]. L-cysteine uptake via ABC system (periplasm) (EC 3.6.3.21), no gene assigned.
- L-Cysteine [cytosol] -> L-Cysteine [periplasm]. L-cysteine export via facilitated transport, encoded by eamB or eamA.
- L-Arabinose [periplasm] + ATP [cytosol] + H2O [cytosol] -> ADP [cytosol] + L-Arabinose [cytosol] + H+ [cytosol] + Phosphate [cytosol]. L-arabinose transport via ABC system (periplasm) (EC 3.6.3.17), encoded by araF and araG and araH.
- L-Arabinose [periplasm] + H+ [periplasm] <-> L-Arabinose [cytosol] + H+ [cytosol]. L-arabinose transport via proton symport (periplasm), encoded by araE.
- L-Arabinose [cytosol] + H+ [periplasm] -> L-Arabinose [periplasm] + H+ [cytosol]. L-arabinose transport via proton antiport (periplasm), encoded by nepI.
- ATP [cytosol] + Reduced glutathione [cytosol] + H2O [cytosol] -> ADP [cytosol] + Reduced glutathione [periplasm] + H+ [cytosol] + Phosphate [cytosol]. Glutathione export via ABC system (cytoplasm to periplasm), encoded by cydC and cydD.
- ATP [cytosol] + Reduced glutathione [periplasm] + H2O [cytosol] -> ADP [cytosol] + Reduced glutathione [cytosol] + H+ [cytosol] + Phosphate [cytosol]. Reduced glutathione via ABC system (periplasm), encoded by gsiA and gsiB and gsiC and gsiD.
- Formate [periplasm] + H+ [periplasm] -> Formate [cytosol] + H+ [cytosol]. Formate transport via proton symport (uptake only, periplasm), encoded by focA or focB.
- Formate [cytosol] -> Formate [periplasm]. Formate transport via diffusion (cytoplasm to periplasm), encoded by focA or focB.
- H+ [cytosol] + Indole [cytosol] -> H+ [periplasm] + Indole [periplasm]. Indole transport via proton symport, irreversible (periplasm), encoded by (acrE and mdtF) and tolC.
- H+ [periplasm] + Indole [periplasm] <-> H+ [cytosol] + Indole [cytosol]. Indole transport via proton symport, reversible (periplasm), encoded by mtr.
- H+ [periplasm] + Lactose [cytosol] -> H+ [cytosol] + Lactose [periplasm]. Lactose transport via proton aniport (periplasm), encoded by setB or setA or nepI.
- H+ [periplasm] + Lactose [periplasm] <-> H+ [cytosol] + Lactose [cytosol]. Lactose transport via proton symport (periplasm), encoded by lacY.
- H+ [periplasm] + Melibiose [periplasm] -> H+ [cytosol] + Melibiose [cytosol]. Melibiose transport in via symport (periplasm), encoded by melB.
- H+ [periplasm] + Melibiose [cytosol] -> H+ [cytosol] + Melibiose [periplasm]. Melibiose transport in via antiport (periplasm), encoded by nepI.
- ATP [cytosol] + H2O [cytosol] + Spermidine [periplasm] -> ADP [cytosol] + H+ [cytosol] + Phosphate [cytosol] + Spermidine [cytosol]. Spermidine transport via ABC system (periplasm) (EC 3.6.3.31), encoded by (potA and potB and potC and potD) or (ydcS and ydcT and ydcU and ydcV).
- H+ [periplasm] + Spermidine [cytosol] -> H+ [cytosol] + Spermidine [periplasm]. Spermidine transport out via proton antiport (periplasm), encoded by mdtI and mdtJ.
- ATP [cytosol] + H2O [cytosol] + L-Threonine [periplasm] -> ADP [cytosol] + H+ [cytosol] + Phosphate [cytosol] + L-Threonine [cytosol]. L-threonine transport via ABC system (periplasm), encoded by livF and livG and livH and livJ and livM.
- H+ [periplasm] + L-Threonine [cytosol] -> H+ [cytosol] + L-Threonine [periplasm]. L-threonine efflux transport via proton antiport (periplasm), encoded by rhtA or rhtC.
- H+ [periplasm] + L-Threonine [periplasm] <-> H+ [cytosol] + L-Threonine [cytosol]. L-threonine reversible transport via proton symport (periplasm), encoded by tdcC.
- Sodium [periplasm] + L-Threonine [periplasm] -> Sodium [cytosol] + L-Threonine [cytosol]. L-threonine  via sodium symport (periplasm), encoded by sstT.
- D Arabinose [periplasm] + H+ [periplasm] <-> D Arabinose [cytosol] + H+ [cytosol]. D-arabinose transport via proton symport (periplasm), encoded by holC.
- D Arabinose [cytosol] + H+ [periplasm] -> D Arabinose [periplasm] + H+ [cytosol]. D-arabinose transport via proton antiport (periplasm), encoded by fruR.
- D Arabinose [periplasm] + ATP [cytosol] + H2O [cytosol] -> ADP [cytosol] + D Arabinose [cytosol] + H+ [cytosol] + Phosphate [cytosol]. D-arabinose transport via ABC system (periplasm), encoded by araF and bioH and araH.

Subsystem: Transport, Inner Membrane